iEC1356_Bl21DE3: Glutathione metabolism
Organism: Escherichia coli BL21(DE3)
1 reaction and 1 gene.
The model file names no subsystems; reactions are grouped by the subsystem or pathway that their identifiers have in BiGG, VMH, KEGG or MetaCyc, so a group may be only a fragment of its pathway.

1. Glutathione peridoxase, EC 1.11.1.9
   2 Reduced glutathione + Hydrogen peroxide -> Oxidized glutathione + 2 H2O  (cytosol)
   Genes: ECD_RS08815